1-hexadecanoyl-2-(9Z,12Z-octadecadienoyl)-sn-glycero-3-phosphate + 1-hexadecanoyl-sn-glycero-3-phosphocholine = 1-hexadecanoyl-2-(9Z,12Z-octadecadienoyl)-sn-glycero-3-phosphocholine + 1-hexadecanoyl-sn-glycero-3-phosphate
Rhea reaction RHEA:43824

Left side:
- 1-hexadecanoyl-2-(9Z,12Z-octadecadienoyl)-sn-glycero-3-phosphate [1-hexadecanoyl-2-(9Z,12Z-octadecadienoyl)-sn-glycero-3-phosphate(2−)]: CHEBI:72860; formula C37H67O8P, charge -2; SMILES CCCCC/C=C\C/C=C\CCCCCCCC(=O)O[C@H](COC(=O)CCCCCCCCCCCCCCC)COP(=O)([O-])[O-]
- 1-hexadecanoyl-sn-glycero-3-phosphocholine: CHEBI:72998; formula C24H50NO7P, charge 0; SMILES CCCCCCCCCCCCCCCC(=O)OC[C@@H](O)COP(=O)([O-])OCC[N+](C)(C)C
Right side:
- 1-hexadecanoyl-2-(9Z,12Z-octadecadienoyl)-sn-glycero-3-phosphocholine: CHEBI:73002; formula C42H80NO8P, charge 0; SMILES CCCCC/C=C\C/C=C\CCCCCCCC(=O)O[C@H](COC(=O)CCCCCCCCCCCCCCC)COP(=O)([O-])OCC[N+](C)(C)C
- 1-hexadecanoyl-sn-glycero-3-phosphate [1-palmitoyl-sn-glycerol 3-phosphate(2−)]: CHEBI:57518; formula C19H37O7P, charge -2; SMILES CCCCCCCCCCCCCCCC(=O)OC[C@@H](O)COP(=O)([O-])[O-]
Reaction SMILES (left to right): CCCCC/C=C\C/C=C\CCCCCCCC(=O)O[C@H](COC(=O)CCCCCCCCCCCCCCC)COP(=O)([O-])[O-].CCCCCCCCCCCCCCCC(=O)OC[C@@H](O)COP(=O)([O-])OCC[N+](C)(C)C>>CCCCC/C=C\C/C=C\CCCCCCCC(=O)O[C@H](COC(=O)CCCCCCCCCCCCCCC)COP(=O)([O-])OCC[N+](C)(C)C.CCCCCCCCCCCCCCCC(=O)OC[C@@H](O)COP(=O)([O-])[O-]
Status: approved, chemically balanced.
Specific form of: a 1,2-diacyl-sn-glycero-3-phosphate + a 1-acyl-sn-glycero-3-phosphocholine = a 1-acyl-sn-glycero-3-phosphate + a 1,2-diacyl-sn-glycero-3-phosphocholine (RHEA:67672)

Enzymes curated in Swiss-Prot (1 proteins, 1 organisms):
- Drosophila melanogaster (Fruit fly): Taz, Tafazzin (Q9V6G5; physiological direction left-to-right and right-to-left; experimental; PMID:19416660)

Literature: PMID:19416660
